Organism: Nitratidesulfovibrio vulgaris (strain ATCC 29579 / DSM 644 / CCUG 34227 / NCIMB 8303 / VKM B-1760 / Hildenborough) (Desulfovibrio vulgaris)

Member: Phosphatidylglycerol--prolipoprotein diacylglyceryl transferase, gene lgt (DVU_0015), UniProt Q72G45, EC 2.5.1.145
  L-cysteinyl-[prolipoprotein] + a 1,2-diacyl-sn-glycero-3-phospho-(1'-sn-glycerol) = an S-1,2-diacyl-sn-glyceryl-L-cysteinyl-[prolipoprotein] + sn-glycerol 1-phosphate + H(+) [RHEA:56712]
  Location: Cell inner membrane; Multi-pass membrane protein
  Evidence for the pathway: by sequence model

Pathway: lipoprotein biosynthesis (diacylglyceryl transfer) (protein modification) in Nitratidesulfovibrio vulgaris (strain ATCC 29579 / DSM 644 / CCUG 34227 / NCIMB 8303 / VKM B-1760 / Hildenborough) (Desulfovibrio vulgaris).
